Automatic matches of the figure's words to Homo sapiens gene names (unchecked): MTOR, RAE1, BCR, SYK, RBL2, PTEN, MAG, BAD, MDM2

Caption: Modulating PI3K-Akt signaling pathway of SCD. Targets of SCD were colored in pink, targets of hypertension were colored in yellow, and proteins in the pathway were colored in green.
Paper: A Systems Pharmacology-Based Study of the Molecular Mechanisms of San Cao Decoction for Treating Hypertension. Chongyang Ma, et al. Evid Based Complement Alternat Med. 2019;2019:3171420. PMC6632497, F5
Pathway figure: Modulating PI3K-Akt signaling pathway of SCD
